cypemycin cysteine dehydrogenase (decarboxylating)
Rhea reaction RHEA:10904

Enzyme classification: EC 1.3.99.36, cypemycin cysteine dehydrogenase (decarboxylating)
Equation: [cypemycin](1-18)-L-Cys-L-Leu-L-Val-L-Cys + A = C(3,19),S(21)-[cypemycin](1-18)-L-Ala-L-Leu-N-thioethenyl-L-valinamide + hydrogen sulfide + AH2 + CO2
Participants:
- [cypemycin](1-18)-L-Cys-L-Leu-L-Val-L-Cys: GENERIC:9797; reactive part C-terminal L-Cys-L-Leu-L-Val-L-Cys residue (CHEBI:78612)
- A [hydrogen acceptor]: CHEBI:13193; formula R, charge 0; SMILES *
- C(3,19),S(21)-[cypemycin](1-18)-L-Ala-L-Leu-N-thioethenyl-L-valinamide: GENERIC:9798; reactive part C-terminal L-Ala-L-Leu-L-valinamide-N-CH=CH-S residue (CHEBI:78613)
- hydrogen sulfide [hydrosulfide]: CHEBI:29919; formula HS, charge -1; SMILES [SH-]
- AH2 [hydrogen donor]: CHEBI:17499; formula H2R, charge 0; SMILES [H]*[H]
- CO2 [carbon dioxide]: CHEBI:16526; formula CO2, charge 0; SMILES O=C=O
Reaction SMILES (left to right): *N[C@@H](CS)C(=O)N[C@@H](CC(C)C)C(=O)N[C@H](C(=O)N[C@@H](CS)C(=O)[O-])C(C)C.*>>*N[C@H]1CS/C=C\NC(=O)[C@H](C(C)C)NC(=O)[C@H](CC(C)C)NC1=O.[H][S-].[H]*[H].O=C=O
Status: approved, chemically balanced.
Cross-references: MetaCyc RXN-15241

Enzymes curated in Swiss-Prot (1 proteins, 1 organisms):
- Streptomyces sp: cypD, Cypemycin cysteine dehydrogenase (decarboxylating) (E5KIB9; experimental; PMID:20805503)

Literature: PMID:23165928, PMID:20805503
